UMP biosynthesis via salvage pathway in Bacillus mycoides (strain KBAB4) (Bacillus weihenstephanensis)

Class: Pyrimidine metabolism

Sub-pathway: UMP from uracil
Step 1 of 1: Uracil phosphoribosyltransferase, gene upp (BcerKBAB4_5113), UniProt A9VSB3, EC 2.4.2.9
  UMP + diphosphate = 5-phospho-alpha-D-ribose 1-diphosphate + uracil [RHEA:13017]
  Cofactors: Mg(2+)
  Regulation: Allosterically activated by GTP.
  Function: Catalyzes the conversion of uracil and 5-phospho-alpha-D-ribose 1-diphosphate (PRPP) to UMP and diphosphate.
  Evidence for the pathway: by sequence model

Sub-pathway: UMP from uridine
Step 1 of 1: Uridine kinase, gene udk (BcerKBAB4_4227), UniProt A9VI01, EC 2.7.1.48
  uridine + ATP = UMP + ADP + H(+) [RHEA:16825]
  cytidine + ATP = CMP + ADP + H(+) [RHEA:24674]
  Location: Cytoplasm
  Evidence for the pathway: by sequence model
